MNXR167839: reaction in the MetaNetX namespace

Reaction: a 2-acyl-sn-glycero-3-phosphoethanolamine + hexadecanoate = 1-hexadecanoyl-2-acyl-sn-glycero-3-phosphoethanolamine + H2O
Not balanced or not checked.

The same reaction in each source database:
- Rhea 40599: 1-hexadecanoyl-2-acyl-sn-glycero-3-phosphoethanolamine + H2O = a 2-acyl-sn-glycero-3-phosphoethanolamine + hexadecanoate + H(+)
